Organism: Pseudomonas paraeruginosa (strain DSM 24068 / PA7) (Pseudomonas aeruginosa (strain PA7))

Member: Lipoprotein signal peptidase, gene lspA (PSPA7_5199), UniProt A6VBU6, EC 3.4.23.36
  Release of signal peptides from bacterial membrane prolipoproteins. Hydrolyzes -Xaa-Yaa-Zaa-|-(S,diacylglyceryl)Cys-, in which Xaa is hydrophobic (preferably Leu), and Yaa (Ala or Ser) and Zaa (Gly or Ala) have small, neutral side chains.
  Location: Cell inner membrane; Multi-pass membrane protein
  Evidence for the pathway: by sequence model

Pathway: lipoprotein biosynthesis (signal peptide cleavage) (protein modification) in Pseudomonas paraeruginosa (strain DSM 24068 / PA7) (Pseudomonas aeruginosa (strain PA7)).
